chlorantranilipole
Mus musculus, Comparative Toxicogenomics Database, MeSH C517733

Chlorantranilipole results in increased activity of protein:
- Ryr1 (PMID 30329129)

Interactions in context:
- chlorantranilipole promotes the reaction [Ryanodine binds to RYR1 protein] (PMID 30329129)

Effects on cell and tissue processes:
- chlorantranilipole results in increased positive regulation of ryanodine-sensitive calcium-release channel activity, in Microsomes (PMID 30329129)
